Paper: PMC12521955
Pathway figure: Dicyanopyrazine: 10th Anniversary in Photoredox Catalysis
